Juvenile Hormones
Drosophila melanogaster, Comparative Toxicogenomics Database, MeSH D007605

Effects on cell and tissue processes:
- [[Cadmium Chloride results in increased abundance of Cadmium] which affects juvenile hormone metabolic process] which results in decreased abundance of Juvenile Hormones, in Body Regions (PMID 34508823)
